MNXR135351: R04760

Reaction: AH2 + 7alpha-hydroxyandrost-4-ene-3,17-dione = A + 7alpha -hydroxytestosterone
Not balanced or not checked.
Compounds:
- AH2 (MNXM1102421; seedM:cpd11610)
- 7alpha-hydroxyandrost-4-ene-3,17-dione (MNXM6138; chebi:27768), C19H26O3, charge 0, SMILES C[C@]12CCC(=O)C=C1C[C@@H](O)[C@@H]1[C@@H]2CC[C@]2(C)C(=O)CC[C@@H]12
- A (MNXM35; chebi:13193), H4*, charge 0, SMILES [H][*]([H])([H])[H]
- 7alpha -hydroxytestosterone (MNXM739509; chebi:2295), C19H28O3, charge 0, SMILES C[C@]12CC[C@H]3[C@@H]([C@H](O)CC4=CC(=O)CC[C@@]43C)[C@@H]1CC[C@@H]2O

The same reaction in each source database:
- ModelSEED rxn06779 (R04760): 7alpha-Hydroxytestosterone + A = 7alpha-Hydroxyandrostenedione + AH2
